Defb10
Organism: Mus musculus
Protein name: Beta-defensin 10

Receptors in cell-cell communication lists:
- Ccr2 (C-C chemokine receptor type 2): listed by Cain 2020
- Ccr6 (C-C chemokine receptor type 6): listed by Cain 2020